Pathway figure: TGFB/SMAD and non-SMAD signaling
Paper: TGF-β-Mediated Epithelial-Mesenchymal Transition and Cancer Metastasis. Yang Hao, et al. Int J Mol Sci. 2019 Jun;20(11):2767. PMC6600375, Figure 1
Candidate Homo sapiens genes, from OCR of the figure and alias matching: SMAD4, SMAD2, SMAD3, CDC42, TRAF4, SMAD7, GRB2, SMURF1, SMURF2, PAK2, MTOR, RHOA

Caption: TGF-β/SMAD and non-SMAD signaling. TGF-β elicits its cellular responses by forming ligand-induced complex formation of TGF-β type I and type II cell surface receptors (i.e., TβRI and TβRII) that are endowed with serine/threonine kinase activity. The extracellular signal is transduced across the plasma membrane through the action of the constitutively active TβRII kinase that phosphorylates specific serine and threonine residues in the intracellular juxtamembrane GS domain of TβRI. Intracellular signaling is then initiated when the activated TβRI kinase phosphorylates or activates intracellular signal mediators. In the case of the canonical SMAD pathway, TβRI recruits and phosphorylates specific R-SMADs, e.g., SMAD2 and SMAD3, which can form heteromeric complexes with SMAD4. These transcription factor complexes then translocate into the nucleus and cooperate with other transcription regulators to regulate target gene expression. In the non-SMAD pathway, TGF-β receptors activate other pathways, including various branches of MAPK pathways, RHO-like GTPase signaling pathways and phosphatidylinositol-3-kinase (PI3K)/AKT pathways. Inhibitory signals are indicated with inhibitory red arrows; Stimulatory signals are indicated with green arrows.
